# Kornberg's mediator (SRB) complex
Organism: Saccharomyces cerevisiae S288C
Source: CYC2008 curated catalogue

Subunits:
- CSE2
- GAL11
- MED1
- MED11
- MED2
- MED4
- MED6
- MED7
- MED8
- NUT1
- NUT2
- PGD1
- RGR1
- ROX3
- SIN4
- SOH1
- SRB2
- SRB4
- SRB5
- SRB6
- SRB7
- SRB8
- SSN2
- SSN3
- SSN8

Method: Affinity Capture-Western,Two-hybrid
References: PMID 15477388